xanthohumol 4'-O-methyltransferase
KEGG ortholog K21582
Symbol: OMT2
EC: 2.1.1.339

## Reactions catalysed
* S-Adenosyl-L-methionine + Xanthohumol <=> S-Adenosyl-L-homocysteine + 4-O-Methylxanthohumol (R12264)
* S-Adenosyl-L-methionine + Xanthohumol <=> S-Adenosyl-L-homocysteine + 4'-O-Methylxanthohumol (R11596)

## Pathways
* Flavonoid biosynthesis (map00941)

## Functional classification
* Enzymes > 2. Transferases > 2.1  Transferring one-carbon groups > 2.1.1  Methyltransferases > 2.1.1.339  xanthohumol 4-O-methyltransferase

## References
* Nagel J et al. EST analysis of hop glandular trichomes identifies an O-methyltransferase that catalyzes the biosynthesis of xanthohumol. Plant Cell 20:186-200 (2008) doi:10.1105/tpc.107.055178
